Biotin biosynthesis in Alkaliphilus metalliredigens (strain QYMF)

Class: Cofactor biosynthesis

Member: 8-amino-7-oxononanoate synthase, gene Amet_3634, UniProt A6TU88, EC 2.3.1.47
  6-carboxyhexanoyl-[ACP] + L-alanine + H(+) = (8S)-8-amino-7-oxononanoate + holo-[ACP] + CO2 [RHEA:42288]
  Cofactors: pyridoxal 5'-phosphate
  Function: Catalyzes the decarboxylative condensation of pimeloyl-[acyl-carrier protein] and L-alanine to produce 8-amino-7-oxononanoate (AON), [acyl-carrier protein], and carbon dioxide.

Sub-pathway: biotin from 7,8-diaminononanoate
Step 2 of 2: Biotin synthase, gene bioB (Amet_3241), UniProt A6TT61, EC 2.8.1.6
  (4R,5S)-dethiobiotin + (sulfur carrier)-SH + 2 reduced [2Fe-2S]-[ferredoxin] + 2 S-adenosyl-L-methionine = (sulfur carrier)-H + biotin + 2 5'-deoxyadenosine + 2 L-methionine + 2 oxidized [2Fe-2S]-[ferredoxin] [RHEA:22060]
  Cofactors: [4Fe-4S] cluster, [2Fe-2S] cluster
  Evidence for the pathway: by sequence model
